Organism: Homo sapiens

Regulation collected from pathway and interaction resources:
- SP1 (Transcription factor Sp1) activates [this gene product] [SPIKE; PMID 18706393]
- SREBF1 (Sterol regulatory element-binding protein 1) induces transcription of [this gene product] [GEREDB, TFactS; PMID 17350599, 18795892]

Intercellular roles and location: intracellular, receptor, transmembrane

Target: SLC25A1
Identifier: P53007
Protein name: Tricarboxylate transport protein, mitochondrial